MID1 (Homo sapiens): relations recorded in Comparative Toxicogenomics Database
Pathway Commons computed the links between genes from records about chemicals. Many just mean that two genes share a chemical or a treatment in the cited papers.

MID1 has its expression controlled by NOG [PMID 27188386].
MID1 has its state changed by AQP7 [PMID 11972053, 32406909]; AQP9 [PMID 11972053, 19341753, 32406909]; AS3MT [PMID 28537708, 32406909]; CA1 [PMID 16529770, 23720494]; CTSL [PMID 23968587, 32406909]; EGF [PMID 1502195, 16529770]; GSTO1 [PMID 16930657, 32406909]; HSPA1B [PMID 16513158, 16529770]; IFNA1 [PMID 16005709, 16529770]; IFNA13 [PMID 16005709, 16529770]; IFNG [PMID 16529770, 19306086]; IL1A [PMID 1502195, 9278552, 16529770]; IL1B [PMID 1502195, 16529770]; IL6 [PMID 16513158, 16529770, 20471814, 21333594]; LEP [PMID 10965932, 16529770]; MCOLN1 [PMID 16529770, 20864526]; MIR182 [PMID 16529770, 22045813]; MIR183 [PMID 16529770, 22045813]; MIR96 [PMID 16529770, 22045813]; NBDY [PMID 16529770, 23720494]; NGB [PMID 16529770, 19154338]; PNP [PMID 12928150, 19248796, 32406909]; PPCDC [PMID 16529770, 23720494]; PSEN1 [PMID 16529770, 21239495]; SLC11A2 [PMID 16529770, 19306086].
MID1 has its state changed by SLC30A1 [PMID 16529770, 18615482]; SLC30A2 [PMID 16529770, 17065149, 17126599, 17349999, 19494234, 19496757]; SLC30A3 [PMID 16529770, 17349999]; SLC30A5 [PMID 16529770, 17234632]; SLC30A8 [PMID 16529770, 16984975]; SLC39A1 [PMID 11301334, 12888280, 14525987, 15322118, 16529770, 17126599 and 1 more]; SLC39A4 [PMID 12801924, 14709598, 15322118, 16529770, 17126599, 17202136]; SLC39A6 [PMID 12839489, 16529770, 17126599, 18272141]; SLC39A8 [PMID 16529770, 18390834]; SLCO1B1 [PMID 16479312, 32406909]; TNF [PMID 7532385, 16513158, 16529770, 19306086]; TRPM7 [PMID 16529770, 30770447]; TRPV5 [PMID 16529770, 23968883]; TRPV6 [PMID 16529770, 21146870].
MID1 is affected by (-)-epigallocatechin 3-gallate [PMID 22079256]; 17beta-estradiol [PMID 21185374, 22574217]; BKM120 [PMID 36139627]; FR900359 [PMID 37730182]; GW 7647 [PMID 31628012]; Zinc deficiency; aflatoxin B1 [PMID 21641981, 22100608, 27153756, 30157460]; all-trans-retinoic acid [PMID 33167477]; arsenite(3-) [PMID 32406909]; benzo[a]pyrene [PMID 20106945, 21632981, 22228805, 22316170, 25690898, 27901495]; benzo[a]pyrene diol epoxide I [PMID 19150397, 20382639]; butan-1-ol [PMID 29432896]; carbamazepine [PMID 25979313]; chromium(6+) [PMID 30690063]; cisplatin [PMID 27392435]; cobalt dichloride [PMID 19376846]; copper(II) sulfate [PMID 19549813]; crocidolite asbestos [PMID 29279043, 29523930]; cyclosporin A [PMID 20106945, 27989131]; diallyl trisulfide [PMID 34995734]; dorsomorphin [PMID 27188386]; doxorubicin [PMID 29803840]; hydrogen peroxide [PMID 20044591]; hydroquinone [PMID 31256213]; ivermectin [PMID 32959892].
MID1 is affected by methyl methanesulfonate [PMID 23649840]; methylmercury chloride [PMID 28001369]; mono(2-ethylhexyl) phthalate [PMID 36695872]; nickel atom [PMID 24768652, 25583101, 33645740]; nickel sulfate [PMID 22714537]; phenylmercury acetate [PMID 26272509, 27188386]; potassium chromate [PMID 22079256, 22714537]; progesterone [PMID 21795739]; raloxifene hydrochloride [PMID 21185374]; silicon dioxide [PMID 23806026, 25351596]; sotorasib [PMID 36139627]; trametinib [PMID 36139627]; trichostatin A [PMID 24935251]; valproic acid [PMID 23179753, 24383497, 24935251, 25979313, 26272509, 27188386 and 2 more]; zoledronic acid [PMID 24714768].
MID1 is in a complex with G3BP1.